indole-3-glycerol-phosphate synthase
EC 4.1.1.48
Class: Lyases > Carbon-carbon lyases > Carboxy-lyases
Systematic name: 1-(2-carboxyphenylamino)-1-deoxy-D-ribulose-5-phosphate carboxy-lyase [cyclizing; 1-C-(indol-3-yl)glycerol-3-phosphate-forming]
Also called: indoleglycerol phosphate synthetase; indoleglycerol phosphate synthase; indole-3-glycerophosphate synthase; 1-(2-carboxyphenylamino)-1-deoxy-D-ribulose-5-phosphate carboxy-lyase (cyclizing)

[Reaction]
* 1-(2-carboxyphenylamino)-1-deoxy-D-ribulose 5-phosphate = 1-C-(indol-3-yl)glycerol 3-phosphate + CO2 + H2O

[Reactions in KEGG]
* 1-(2-Carboxyphenylamino)-1-deoxy-D-ribulose 5-phosphate <=> Indoleglycerol phosphate + CO2 + H2O (R03508)

[Substrates]
* 1-(2-carboxyphenylamino)-1-deoxy-D-ribulose 5-phosphate

[Products]
* 1-C-(indol-3-yl)glycerol 3-phosphate; CO2; H2O

[Pathways]
* Phenylalanine, tyrosine and tryptophan biosynthesis (map00400)
* Metabolic pathways (map01100)
* Biosynthesis of secondary metabolites (map01110)

[Comment]
* In some organisms, this enzyme is part of a multifunctional protein, together with one or more other components of the system for the biosynthesis of tryptophan [EC 2.4.2.18 (anthranilate phosphoribosyltransferase), EC 4.1.3.27 (anthranilate synthase), EC 4.2.1.20 (tryptophan synthase) and EC 5.3.1.24 (phosphoribosylanthranilate isomerase)].

[Orthologs]
* anthranilate synthase / indole-3-glycerol phosphate synthase / phosphoribosylanthranilate isomerase (TRP1, K13501)
* anthranilate synthase / indole-3-glycerol phosphate synthase (TRP3, K01656): budding yeast TRP3
* indole-3-glycerol phosphate synthase (trpC, K01609): Arabidopsis AT2G04400, AT5G48220
* indole-3-glycerol phosphate synthase / phosphoribosylanthranilate isomerase (trpCF, K13498): E. coli trpC

[History]
* EC 4.1.1.48 created 1972

[References]
* Creighton TE and Yanofsky C. Indole-3-glycerol phosphate synthetase of Escherichia coli, an enzyme of the tryptophan operon. J Biol Chem 241:4616-24 (1966) PMID:5332729
* Creighton TE and Yanofsky C. Chorismate to tryptophan (Escherichia coli) - anthranilate synthetase, PR transferase, PRA isomerase, InGP synthetase, tryptophan synthetase. Methods Enzymol 17A:365-380 (1970)
* Hutter R et al. Tryptophan biosynthetic genes in eukaryotic microorganisms. Annu Rev Microbiol 40:55-77 (1986) PMID:3535653
